EC 2.4.2.3: uridine phosphorylase (BRENDA) (part 2 of 4)
Reaction: uridine + phosphate = Uracil + alpha-D-ribose 1-phosphate

Russell, R.L.; Cao, D.; Zhang, D.; Handschumacher, R.E.; Pizzorno, G. Uridine phosphorylase association with vimentin. Intracellular distribution and localization (2001), J. Biol. Chem., 276, 13302-13307.
Organisms: Mus musculus
Protein: NIH 3T3
Natural substrates and products: uridine + phosphate -> uracil + alpha-D-ribose 1-phosphate (enzyme of pyrimidine salvage pathway)
Localisation: cytoskeleton (associated with intermediate filament vimentin in fibroblasts and colon 26 cells); cytosol; soluble (60-70% of the enzyme exists in the cytosol as a soluble protein)
Source tissue: colorectal adenocarcinoma cell (colon 26 tumor cells transplanted in BALB/c mice); fibroblast

Watanabe, S.; Hino, A.; Wada, K.; Eliason, J.F.; Uchida, T. Purification, cloning, and expression of murine uridine phosphorylase (1995), J. Biol. Chem., 270, 12191-12196.
Organisms: Mus musculus
Substrates and products: 5'-deoxy-5-fluorouridine + phosphate -> 5-fluorouracil + 5-deoxyribose-1-phosphate; thymidine + phosphate -> thymine + 2-deoxy-alpha-D-ribose 1-phosphate (to a lesser extent compared to uridine); uridine + phosphate -> uracil + alpha-D-ribose 1-phosphate
Inhibitors (-): 2,2'-Anhydro-5-ethyluridine (competitive)
KM: 0.064 mM for uridine; 0.148 mM for thymidine; 0.756 mM for 5'-deoxy-5-fluorouridine
Specific activity: 636 µmol/min/mg

Burling, F.T.; Kniewel, R.; Buglino, J.A.; Chadha, T.; Beckwith, A.; Lima, C.D. Structure of Escherichia coli uridine phosphorylase at 2.0 A (2003), Acta Crystallogr. Sect. D, 59, 73-76.
Organisms: Escherichia coli
Protein: udp (P12758)
Crystal structure: hanging-drop vapour-diffusion method, structure at 2.0 A resolution

Dontsova, M.V.; Savochkina, Y.A.; Gabdoulkhakov, A.G.; Baidakov, S.N.; Lyashenko, A.V.; Zolotukhina, M.; Errais Lopes, L.; Garber, M.B.; Morgunova, E.Y.; Nikonov, S.V.; Mironov, A.S.; Ealick, S.E.; Mikhailov, A.M. Purification, crystallization and preliminary X-ray analysis of uridine phosphorylase from Salmonella typhimurium (2004), Acta Crystallogr. Sect. D, 60, 709-711.
Organisms: Salmonella enterica subsp. enterica serovar Typhimurium
Protein: recombinant enzyme
Crystal structure: hanging-drop vapour-diffusion method with PEG as precipitant, 2.9 A resolution

Bu, W.; Settembre, E.C.; el Kouni, M.H.; Ealick, S.E. Structural basis for inhibition of Escherichia coli uridine phosphorylase by 5-substituted acyclouridines (2005), Acta Crystallogr. Sect. D, 61, 863-872.
Organisms: Escherichia coli
Protein: udp (P12758)
Natural substrates and products: uridine + phosphate -> uracil + alpha-D-ribose 1-phosphate (key enzyme in pyrimidine-salvage pathway)
Substrates and products: uridine + phosphate -> uracil + alpha-D-ribose 1-phosphate
Inhibitors (-): 5-benzylacyclouridine; 5-m-benzyloxybenzyl acyclouridine; 5-m-benzyloxybenzyl barbituric acid acyclonucleoside; 5-phenylselenenylacyclouridine; 5-phenylthioacyclouridine
Ki: 0.00068 mM for 5-m-benzyloxybenzyl acyclouridine; 0.0043 mM for 5-benzylacyclouridine
Crystal structure: hanging-drop vapour-diffusion method, structures of 5-benzylacyclouridine, 5-phenylthioacyclouridine, 5-phenylselenylacyclouridine, 5-m-benzyloxybenzyl acyclouridine and 5-m-benzyloxybenzyl barbituric acid acyclonucleoside bound to the active site of the enzyme, resolutions ranging from 1.95 to 2.3 A

Dontsova, M.V.; Gabdoulkhakov, A.G.; Molchan, O.K.; Lashkov, A.A.; Garber, M.B.; Mironov, A.S.; Zhukhlistova, N.E.; Morgunova, E.Y.; Voelter, W.; Betzel, C.; Zhang, Y.; Ealick, S.E.; Mikhailov, A.b.M. Preliminary investigation of the three-dimensional structure of Salmonella typhimurium uridine phosphorylase in the crystalline state (2005), Acta Crystallogr. Sect. F, F61, 337-340.
Organisms: Salmonella enterica subsp. enterica serovar Typhimurium
Protein: recombinant enzyme
Crystal structure: hanging drop vapour-diffusion method, 2.5 A resolution
Names used: StUPh

Johansson, M. Identification of a novel human uridine phosphorylase (2003), Biochem. Biophys. Res. Commun., 307, 41-46.
Organisms: Homo sapiens, Mus musculus
Protein: UPP2 (O95045) [Homo sapiens]
Substrates and products: 5-fluoro-2'-deoxyuridine + phosphate -> 5-fluorouracil + 2-deoxy-alpha-D-ribose 1-phosphate [Homo sapiens]; 5-fluorouridine + phosphate -> 5-fluorouracil + alpha-D-ribose-1-phosphate [Homo sapiens]; deoxyuridine + phosphate -> uracil + 2-deoxy-alpha-D-ribose 1-phosphate [Homo sapiens]; thymidine + phosphate -> thymine + 2-deoxy-alpha-D-ribose 1-phosphate [Homo sapiens]; uridine + phosphate -> uracil + alpha-D-ribose 1-phosphate [Homo sapiens]
KM: 0.024 mM for 5-fluorouridine (pH 7.4, 37°C) [Homo sapiens]; 0.073 mM for thymidine (pH 7.4, 37°C) [Homo sapiens]; 0.076 mM for uridine (pH 7.4, 37°C) [Homo sapiens]; 0.3 mM for deoxyuridine (pH 7.4, 37°C) [Homo sapiens]; 0.427 mM for 5-fluoro-2'-deoxyuridine (pH 7.4, 37°C) [Homo sapiens]
Source tissue: kidney (Upase-2 is predominantly expressed in) [Homo sapiens]; liver (Upase-2 is predominantly expressed in) [Mus musculus]
Cloning: expression in Escherichia coli as a fusion protein to glutathione-S-transferase [Homo sapiens]
Names used: UPase-2 [Mus musculus, Homo sapiens]; uridine phosphorylase-2 [Mus musculus, Homo sapiens]

Yano, S.; Kazuno, H.; Suzuki, N.; Emura, T.; Wierzba, K.; Yamashita, J.; Tada, Y.; Yamada, Y.; Fukushima, M.; Asao, T. Synthesis and evaluation of 6-methylene-bridged uracil derivatives. Part 1: discovery of novel orally active inhibitors of human thymidine phosphorylase (2004), Bioorg. Med. Chem., 12, 3431-3441.
Organisms: Bos taurus, Equus caballus, Homo sapiens, Mus musculus, Ovis aries, Rattus norvegicus, Sus scrofa
Protein: cattle [Bos taurus]
Substrates and products: fluorouridine + phosphate -> fluorouracil + alpha-D-ribose-1-phosphate [Mus musculus, Rattus norvegicus]; uridine + phosphate -> uracil + alpha-D-ribose 1-phosphate [Mus musculus, Homo sapiens, Rattus norvegicus, Sus scrofa, Bos taurus, Ovis aries, Equus caballus]
Source tissue: bone marrow [Mus musculus, Rattus norvegicus]; colon [Homo sapiens]; colonic cancer cell [Homo sapiens]; colonic cancer cell (colon tumor 38) [Mus musculus]; colonic cancer cell (RPMI colon tumor) [Rattus norvegicus]; embryonic stem cell (high activity) [Mus musculus]; intestine (high activity) [Mus musculus]; kidney [Mus musculus]; L-5178-Y cell [Mus musculus]; liver [Mus musculus, Homo sapiens]; lung [Homo sapiens]; lung adenocarcinoma cell [Homo sapiens]; lymphocyte (peripheral) [Bos taurus]; lymphocyte (peripheral, very low activity) [Homo sapiens, Sus scrofa, Ovis aries, Equus caballus]; placenta [Homo sapiens]; spleen [Mus musculus]; squamous cell carcinoma cell [Homo sapiens]
Names used: UPase [Mus musculus, Homo sapiens, Rattus norvegicus, Sus scrofa, Bos taurus, Ovis aries, Equus caballus]

Oliva, I.; Zuffi, G.; Orsini, G.; Tonon, G.; de Gioia, L.; Ghisotti, D. Mutagenesis of Escherichia coli uridine phosphorylase by random pentapeptide insertions (2004), Enzyme Microb. Technol., 35, 309-314.
Organisms: Escherichia coli
Substrates and products: uridine + phosphate -> uracil + alpha-D-ribose 1-phosphate
Variants: C206_A207insGVPLC (inactive and insoluble mutant protein); E79-E80insGVPLE (inactive mutant protein); G174_R175insRGTPG (134% of the activity of the wild-type enzyme); I102_N103insGVPHI (inactive and insoluble mutant protein); I98_Q99insRGTPI (inactive and insoluble mutant protein); K181_G182insGGTPK (67% of the activity of the wild-type enzyme); L9_G10insGVPHL (139% of the activity of the wild-type enzyme); S159_D160insGGTPS (inactive mutant protein); S183_M184insMGYPS (54% of the activity of the wild-type enzyme); S183_M184insRGTPS (117% of the activity of the wild-type enzyme); T12_K13insGVPLT (132% of the activity of the wild-type enzyme); T52_W53insWGTPT (inactive mutant protein); T67_G68insGGTPT (inactive mutant protein); V192_M193insMGYPV (inactive mutant protein); V31_E32insGVPRV (inactive and insoluble mutant protein); V42_K43insKGYPV (as active as the wild-type enzyme)

Oliva, I.; Zuffi, G.; Barile, D.; Orsini, G.; Tonon, G.; De Gioia, L.; Ghisotti, D. Characterization of Escherichia coli uridine phosphorylase by single-site mutagenesis (2004), J. Biochem., 135, 495-499.
Organisms: Escherichia coli
Protein: udp (P12758)
Variants: E196A (complete loss of uridine phosphorylase activity); E198D (complete loss of uridine phosphorylase activity); E198G (complete loss of uridine phosphorylase activity); E198Q (complete loss of uridine phosphorylase activity); F162A (mutation causes a drastic decrease in uridine phosphorylase activity); H8A (mutation lowers the activity by 20%); I69A (mutation does not decrease activity); M197A (low activity conserved); M197S (low activity conserved); R30A (complete loss of uridine phosphorylase activity); R30K (very low activity); R91A (complete loss of uridine phosphorylase activity); R91K (very low activity); T94A (mutation causes a drastic decrease in uridine phosphorylase activity); W196D (mutant enzyme is still partially active); Y195A (increase in activity); Y195G (mutation causes a drastic decrease in uridine phosphorylase activity)

Caradoc-Davies, T.T.; Cutfield, S.M.; Lamont, I.L.; Cutfield, J.F. Crystal structures of Escherichia coli uridine phosphorylase in two native and three complexed forms reveal basis of substrate specificity, induced conformational changes and influence of potassium (2004), J. Mol. Biol., 337, 337-354.
Organisms: Escherichia coli
Protein: udp (P12758)
Crystal structure: hanging-drop vapour-diffusion method, crystals of thymidine phosphate complex, 2'-deoxyuridine complex, 5-fluorouracil ribose 1-phosphate complex and native enzyme form

Zhang, Y.; Repa, J.J.; Inoue, Y.; Hayhurst, G.P.; Gonzalez, F.J.; Mangelsdorf, D.J. Identification of a liver-specific uridine phosphorylase that is regulated by multiple lipid-sensing nuclear receptors (2004), Mol. Endocrinol., 18, 851-862.
Organisms: Mus musculus
Natural substrates and products: the enzyme is regulated by multiple lipid-sensing nuclear receptors, gene expression is diurnally regulated
Substrates and products: uridine + phosphate -> uracil + alpha-D-ribose 1-phosphate
KM: 0.2417 mM for uridine (L-UrdPase transfected lysates)
Source tissue: liver
Names used: L-UrdPase

Yan, R.; Wan, L.; Pizzorno, G.; Cao, D. Uridine phosphorylase in breast cancer: a new prognostic factor? (2006), Front. Biosci., 11, 2759-2766.
Organisms: Gallus gallus, Homo sapiens, Rattus norvegicus
Substrates and products: 5-fluorouracil + alpha-D-ribose-1-phosphate -> 5-fluorouridine + phosphate [Homo sapiens, Rattus norvegicus]; uracil + alpha-D-ribose 1-phosphate -> uridine + phosphate [Homo sapiens, Rattus norvegicus]
KM: 0.02 mM for alpha-D-ribose-1-phosphate (cosubstrate: 5-fluorouracil, enzyme from liver) [Rattus norvegicus]; 0.03 mM for alpha-D-ribose-1-phosphate (cosubstrate: uracil, enzyme from liver) [Rattus norvegicus]; 0.036 mM for 5-fluorouracil (cosubstrate: alpha-D-ribose-1-phosphate, enzyme from liver) [Rattus norvegicus]; 0.038 mM for alpha-D-ribose-1-phosphate (cosubstrate: 5-fluorouracil, enzyme from colon tumor) [Rattus norvegicus]; 0.04 mM for alpha-D-ribose-1-phosphate (cosubstrate: 5-fluorouracil, enzyme from colon tumor) [Rattus norvegicus]; 0.046 mM for 5-fluorouracil (cosubstrate: alpha-D-ribose-1-phosphate, enzyme from colon tumor) [Rattus norvegicus]; 0.06 mM for 5-fluorouracil (cosubstrate: alpha-D-ribose-1-phosphate, enzyme from colon tumor) [Rattus norvegicus]; 0.087 mM for alpha-D-ribose-1-phosphate (cosubstrate: uracil, enzyme from colon tumor) [Rattus norvegicus]; 0.367 mM for Uracil (cosubstrate: alpha-D-ribose-1-phosphate, enzyme from colon tumor) [Rattus norvegicus]; 0.485 mM for Uracil (cosubstrate: alpha-D-ribose-1-phosphate, enzyme from liver) [Rattus norvegicus]
Source tissue: brain (embryo) [Gallus gallus]; breast cancer cell (negative correlation between UPase expression and the clinical outcome of breast cancer) [Homo sapiens]; colonic cancer cell [Rattus norvegicus]; colonic cancer cell (RPMI) [Rattus norvegicus]; embryo (brain, liver and heart) [Gallus gallus]; heart (embryo) [Gallus gallus]; liver [Rattus norvegicus]; liver (embryo) [Gallus gallus]
Names used: UPase [Gallus gallus, Homo sapiens, Rattus norvegicus]

Temmink, O.H.; de Bruin, M.; Laan, A.C.; Turksma, A.W.; Cricca, S.; Masterson, A.J.; Noordhuis, P.; Peters, G.J. The role of thymidine phosphorylase and uridine phosphorylase in (fluoro)pyrimidine metabolism in peripheral blood mononuclear cells (2006), Int. J. Biochem. Cell Biol., 38, 1759-1765.
Organisms: Homo sapiens
Substrates and products: uridine + phosphate -> uracil + alpha-D-ribose 1-phosphate
Inhibitors (-): 5-benzylacyclouridine
Source tissue: peripheral blood mononuclear cell

Temmink, O.H.; de Bruin, M.; Turksma, A.W.; Cricca, S.; Laan, A.C.; Peters, G.J. Activity and substrate specificity of pyrimidine phosphorylases and their role in fluoropyrimidine sensitivity in colon cancer cell lines (2007), Int. J. Biochem. Cell Biol., 39, 565-575.
Organisms: Homo sapiens
Substrates and products: 5'-deoxy-5-fluorouridine + alpha-D-ribose 1-phosphate -> 5'-deoxy-5-fluorouridine + phosphate; 5-fluoro-2'-deoxyuridine + phosphate <=> 5-fluorouracil + 2-deoxy-D-ribose-1-phosphate (product: also accepts 2'-deoxypyrimidine nucleosides in higher organisms); 5-fluorouracil + alpha-D-ribose 1-phosphate -> 5-fluorouridine + phosphate; 5-fluorouridine + phosphate <=> 5-fluorouracil + alpha-D-ribose 1-phosphate
Inhibitors (-): 5-benzylacyclouridine
Ki: 0.000098 mM for 5-benzylacyclouridine (in 50 mM Tris, 1 mM EDTA, pH 7.4, at 37°C)
Source tissue: Colo-320 cell; colonic cancer cell; HaCaT cell; SW-1398 cell; SW-948 cell
Cloning: expressed in Colo-320TP1 and C26A cells

Wan, L.; Cao, D.; Zeng, J.; Yan, R.; Pizzorno, G. Modulation of uridine phosphorylase gene expression by tumor necrosis factor-alpha enhances the antiproliferative activity of the capecitabine intermediate 5-deoxy-5-fluorouridine in breast cancer cells (2006), Mol. Pharmacol., 69, 1389-1395.
Organisms: Mus musculus
Substrates and products: uridine + phosphate -> uracil + alpha-D-ribose 1-phosphate
Source tissue: EMT6 cell
Application: medicine (uridine phosphorylase plays an important role in the antineoplastic activity of 5-fluorouracil and in the anabolism of its oral prodrug, capecitabine, through the conversion of 5'-deoxy-5-fluorouridineinto 5-fluorouracil. TNF-alpha efficiently induces UPase gene expression through a NF-kappaB subunit p65-dependent pathway enhancing cell sensitivity to 5'-deoxy-5-fluorouridine. The elucidation of this regulation mechanism may aid in the clinical use of 5-fluorouracil-based chemotherapy)

Balestri, F.; Barsotti, C.; Lutzemberger, L.; Camici, M.; Ipata, P.L. Key role of uridine kinase and uridine phosphorylase in the homeostatic regulation of purine and pyrimidine salvage in brain (2007), Neurochem. Int., 51, 517-523.
Organisms: Homo sapiens, Rattus norvegicus
Natural substrates and products: catalyzes the first step of uridine degradation to beta-alanine in liver [Homo sapiens, Rattus norvegicus]
Substrates and products: uridine + phosphate -> uracil + alpha-D-ribose 1-phosphate [Homo sapiens, Rattus norvegicus]
Source tissue: astrocytoma cell [Homo sapiens]; brain [Rattus norvegicus]

Choi, J.W.; Yoo, B.K.; Shin, C.Y.; Ryu, M.K.; Ryu, J.H.; el Kouni, M.H.; Lee, J.C.; Kim, W.K.; Ko, K.H. Uridine prevents the glucose deprivation-induced death of immunostimulated astrocytes via the action of uridine phosphorylase (2006), Neurosci. Res., 56, 111-118.
Organisms: Rattus norvegicus
Natural substrates and products: uracil + alpha-D-ribose 1-phosphate -> uridine + phosphate (uridine prevents the glucose deprivation-induced death of immunostimulated astrocytes via the action of uridine phosphorylase)
Substrates and products: uracil + alpha-D-ribose 1-phosphate -> uridine + phosphate
Inhibitors (-): 5-(phenylthio)acyclouridine
Source tissue: astrocyte (primary); brain
Names used: UPase

Timofeev, V.I.; Lashkov, A.A.; Gabdoulkhakov, A.G.; Pavlyuk, B.P.; Kachalova, G.S.; Betzel, C.; Morgunova, E.Y.; Zhukhlistova, N.E.; Mikhailov, A.M. Isolation, crystallization and preliminary crystallographic analysis of Salmonella typhimurium uridine phosphorylase crystallized with 2,2-anhydrouridine (2007), Acta Crystallogr. Sect. F, 63, 852-854.
Organisms: Salmonella enterica subsp. enterica serovar Typhimurium
Substrates and products: uridine + phosphate -> uracil + alpha-D-ribose 1-phosphate
Subunits: homodimer (x-ray crystallography)
Crystal structure: in complex with 2,2-anhydrouridine
Names used: UPH

Kawamura, K.; Takiguchi, N.; Wada, A.; Takenobu, H.; Kimura, H.; Soda, H.; Nagata, M.; Asano, T.; Tagawa, M. Up-regulated expression of the uridine phosphorylase gene in human gastric tumors is correlated with a favorable prognosis (2007), Anticancer Res., 26, 4647-4651.
Organisms: Homo sapiens
Substrates and products: 5-fluorouridine + phosphate -> 5-fluorouracil + alpha-D-ribose 1-phosphate; uridine + phosphate -> uracil + alpha-D-ribose 1-phosphate
Source tissue: colonic adenocarcinoma cell; gastric cancer cell; lung cancer cell
Application: medicine (the paired expression level of the uridine phosphorylase gene in gastric cancer is a possible prognostic marker for patients with 5-fluorouracil treatment)

Choi, J.W.; Shin, C.Y.; Choi, M.S.; Yoon, S.Y.; Ryu, J.H.; Lee, J.C.; Kim, W.K.; El Kouni, M.H.; Ko, K.H. Uridine protects cortical neurons from glucose deprivation-induced death: possible role of uridine phosphorylase (2008), J. Neurotrauma, 25, 695-707.
Organisms: Mus musculus, Rattus norvegicus
Substrates and products: uridine + phosphate <=> uracil + alpha-D-ribose 1-phosphate [Mus musculus, Rattus norvegicus]
Activators (+): UPase expression is up-regulated by glucose deprivation in mRNA as well as protein levels [Mus musculus, Rattus norvegicus]; uridine (mRNA and protein levels are up-regulated by uridine) [Mus musculus, Rattus norvegicus]
Inhibitors (-): 5-(phenylthio)acyclouridine (specific inhibitor) [Mus musculus, Rattus norvegicus]
Source tissue: brain [Mus musculus, Rattus norvegicus]
Names used: UPase [Mus musculus, Rattus norvegicus]

Fujimoto, K.; Matsumura, Y.; Tani, Y.; Ozono, S.; Hirao, Y.; Okajima, E. Tissue levels of pyrimidine nucleoside phosphorylase activity in human and rodent bladder cancer and normal bladder tissue (2007), Int. J. Urol., 14, 754-759.
Organisms: Mus musculus, Rattus norvegicus
Protein: C3H/He female mice [Mus musculus]; Fischer 344 male rats [Rattus norvegicus]
Natural substrates and products: pyrimidine nucleoside + phosphate <=> pyrimidine base + alpha-D-ribose 1-phosphate (most pyrimidine nucleosides except for 4-amino-substituted species like deoxycytidine; product: or alpha-D-deoxyribose 1-phosphate) [Rattus norvegicus]
Substrates and products: uridine + phosphate <=> uracil + alpha-D-ribose 1-phosphate [Mus musculus, Rattus norvegicus]
Source tissue: bladder (N-butyl-N-(4-hydoxybutyl) nitrosamine (BBN) treatment for 12 weeks induces invasive cancer development in mice) [Mus musculus]; bladder (N-butyl-N-(4-hydoxybutyl) nitrosamine (BBN) treatment for 12 weeks induces superficial cancer development in rats) [Rattus norvegicus]; bladder transitional cell carcinoma cell (12 weeks after initiation of BBN treatment: higher PyNpase level in superficial cancer and hyperplasia compared to controls, 16 and 20 weeks after initiation of BBN treatment: higher PyNpase level in superficial cancer but not in hyperplasia compared to controls) [Rattus norvegicus]; bladder transitional cell carcinoma cell (12, 16 and 20 weeks after initiation of BBN treatment: higher PyNpase level in invasive carcinoma and hyperplasia compared to controls) [Mus musculus]
Names used: pynpase [Mus musculus, Rattus norvegicus]; pyrimidine nucleoside phosphorylase [Mus musculus, Rattus norvegicus]; uridine phosphorylase [Mus musculus, Rattus norvegicus]

Lashkov, A.A.; Gabdoulkhakov, A.G.; Shtil, A.A.; Mikhailov, A.M. Crystallization and preliminary X-ray c uridine phosphorylase complexed with 5-fluorouracil (2009), Acta Crystallogr. Sect. F, 65, 601-603.
Organisms: Salmonella enterica subsp. enterica serovar Typhimurium
Natural substrates and products: the enzyme also activates pyrimidine-containing drugs, including 5-fluorouracil, mechanism of the enzyme-drug interaction, overview; uridine + phosphate -> uracil + alpha-D-ribose 1-phosphate
Substrates and products: uridine + phosphate -> uracil + alpha-D-ribose 1-phosphate (cleavage of the N-glycosidic bond)
Crystal structure: enzyme in complex with 5-fluorouracil, hanging-drop vapour-diffusion method, 0.5 ml of reservoir solution containing 0.34 ml 0.1 M Tris-maleate/NaOH buffer, pH 5.5, and 0.16 ml 40% w/v PEG 3350 is mixed with 2 ml protein solution containing 11.3 mg/ml enzyme in 10 mM Tris-HCl buffer, pH 7.3, 0.002 ml H2O, 0.0013 ml reservoir solution, 0.002 ml 100 mM 5-fluorouracil, and 0.0003 ml 2-propanol, 21°C, 1-2 weeks, X-ray diffraction structure determination and analysis at 2.2 A resolution, modeling
Cloning: expression in Escherichia coli strain BL21(DE3)
Purification: recombinant enzyme from Escherichia coli strain BL21(DE3) by hydrophobic interaction and anion exchange chromatography to 96% homogeneity
Names used: UPH

Renck, D.; Ducati, R.G.; Palma, M.S.; Santos, D.S.; Basso, L.A. The kinetic mechanism of human uridine phosphorylase 1: Towards the development of enzyme inhibitors for cancer chemotherapy (2010), Arch. Biochem. Biophys., 497, 35-42.
Organisms: Homo sapiens
Protein: UPP1 (Q16831) (UP1; type 1 enzyme)
Natural substrates and products: uridine + phosphate <=> uracil + alpha-D-ribose 1-phosphate
Inhibitors (-): alpha-D-ribose 1-phosphate (product inhibition pattern, noncompetitive versus uridine, competitive versus phosphate, overview); Uracil (product inhibition pattern, noncompetitive versus uridine and phosphate, overview)
Ki: 0.034 mM for alpha-D-ribose 1-phosphate (pH 7.4, 37°C, versus uridine); 0.05 mM for Uracil (pH 7.4, 37°C, versus uridine); 0.137 mM for Uracil (pH 7.4, 37°C, versus phosphate); 0.494 mM for alpha-D-ribose 1-phosphate (pH 7.4, 37°C, versus phosphate)
KM: steady-state kinetics
Specific activity: 7.7 µmol/min/mg (purified recombinant enzyme)
Function: metabolism (uridine phosphorylase is a key enzyme in the pyrimidine salvage pathway, catalyzing the reversible phosphorolysis of uridine to uracil and ribose-1-phosphate)
pH optimum: 7.6 (recombinant enzyme)
pH range: 5-9 (recombinant enzyme,m pH profile, overview)
Temperature optimum: 37 °C (assay at)
Cloning: expression of UP1 in Escherichia coli strain Rosetta (DE3)
Purification: recombinant UP1 3.8fold from Escherichia coli strain Rosetta (DE3)
Application: drug development (UP12 is a target for development of enzyme inhibitors for cancer chemotherapy, design of inhibitors is intended to boost endogenous uridine levels to rescue normal tissues from the toxicity of fluoropyrimidine nucleoside chemotherapeutic agents, such as capecitabine and 5-fluorouracil.)
Names used: UP type 1; UP1; uridine phosphorylase 1

Roosild, T.P.; Castronovo, S.; Fabbiani, M.; Pizzorno, G. Implications of the structure of human uridine phosphorylase 1 on the development of novel inhibitors for improving the therapeutic window of fluoropyrimidine chemotherapy (2009), BMC Struct. Biol., 9, 14.
Organisms: Homo sapiens
Protein: UPP1 (Q16831) (isozyme UPP1)
Natural substrates and products: UPP catalyzes the reversible phosphorolysis of uracil ribosides and analogous compounds to their respective nucleobases and ribose-1-phosphate, structural mechanisms, overview; uridine + phosphate <=> uracil + alpha-D-ribose 1-phosphate
Inhibitors (-): 5-benzylacyclouridine (an UPP1-specific inhibitor. Binding of the inhibitor to the UPP1 active site, structure, overview)
Function: metabolism (uridine phosphorylase is a ubiquitous enzyme involved in pyrimidine salvage and maintenance of uridine homeostasis); physiological function (uridine phosphorylase is a ubiquitous enzyme involved in pyrimidine salvage and maintenance of uridine homeostasis. UPP1 plays a role in the activation of pyrimidine nucleoside analogues used in chemotherapy, such as 5-fluorouracil and its prodrug, capecitabine)
Subunits: dimer (isozyme UPP1, the N-terminus of the protein forms a strand-turn-strand structure bracketed by two short helices, structure, overview)
Crystal structure: free enzyme and enzyme in complex with inhibitor 5-benzylacyclouridine, 3 mg/ml protein in absence or presence of 1 mM inhibitor from 17% PEG 3350, 100 mM Bis-Tris buffer, pH 5.5, 300 mM KCl, and 30 mM MgCl2, or for the ligand-free enzyme crystals from 1.2 M (NH4)2SO4, 100 mM Bis-Tris buffer pH 5.5, with 1-2% MPD, with 2-3 mg/ml protein, X-ray diffraction structure determination and analysis at 2.3 A and 1.9 A resolution, respectively
Cloning: expression of the N-terminally His6-tagged UPP1 in Escherichia coli strain BL21(DE3)
Purification: recombinant N-terminally His6-tagged UPP1 from Escherichia coli strain BL21(DE3) by nickel affinity chromatography and gel filtration
Names used: UPP1; uridine phosphorylase 1

Larson, E.T.; Mudeppa, D.G.; Gillespie, J.R.; Mueller, N.; Napuli, A.J.; Arif, J.A.; Ross, J.; Arakaki, T.L.; Lauricella, A.; Detitta, G.; Luft, J.; Zucker, F.; Verlinde, C.L.; Fan, E.; Van Voorhis, W.C.; Buckner, F.S.; Rathod, P.K.; Hol, W.G.; Merritt, E.A. The crystal structure and activity of a putative trypanosomal nucleoside phosphorylase reveal it to be a homodimeric uridine phosphorylase (2010), J. Mol. Biol., 396, 1244-1259.
Organisms: Trypanosoma brucei
Protein: Tb08.29H22.830;Tb927.8.4430 (Q57VZ2)
Natural substrates and products: uridine + phosphate <=> uracil + alpha-D-ribose 1-phosphate
Substrates and products: deoxyuridine + phosphate <=> uracil + 2-deoxy-alpha-D-ribose 1-phosphate (14% of the activity with uridine); guanosine + phosphate <=> guanine + alpha-D-ribose 1-phosphate (10% of the activity with uridine); strict substrate specificty of the enzyme, overview. Deoxyadenosine, and deoxyguanosine are poor substrates, thymidine, cytidine, deoxycytidine, inosine, and adenosine are no substrates; uridine + phosphate <=> uracil + alpha-D-ribose 1-phosphate (best substrate, active site structure, overview)
Metals and ions: Ca2+ (stabilizes the enzyme, which possesses an intermolecular metal-binding site, structure, overview)
Specific activity: pH dependence of enzyme activities with different substrates, overview; 1.44 µmol/min/mg (substrate deoxyuridine, pH 6.5); 2.75 µmol/min/mg (substrate uridine, pH 7.5)
Variants: 90% suppression of enzyme expression by RNAi does not lead to growth inhibition
Subunits: homodimer (each monomer is composed of a central 11-stranded mixed beta-sheet surrounded by 14 alpha-helices and two peripheral short, 2-stranded antiparallel beta-sheets)
pH optimum: 6.5 (with substrate deoxyuridine); 7.5 (with substrate uridine)
pH range: 6-8.5 (pH dependence of enzyme activities with different substrates, overview)
Thermal stability: 55 °C (inactivation after 50 min in presence of 2 mM EGTA, 60% of maximal activity remaining after 90 min in presence of Ca2+)
Stability: Ca2+ or EGTA stabilize the enzyme
Crystal structure: free selenomethionine-labeled enzyme, or enzyme in complex with uridine, X-ray diffraction structure determination and analysis at 2.7 A and 1.44 A resolution, respectively
Names used: the enzyme belongs to the NP1 subfamily of the nucleoside phosphorylase, NP, superfamily of enzymes; uridine phosphorylase

Kong, X.; Fan, H.; Liu, X.; Wang, R.; Liang, J.; Gupta, N.; Chen, Y.; Fang, F.; Chang, Y. Peroxisome proliferator-activated receptor gamma coactivator-1alpha enhances antiproliferative activity of 5-deoxy-5-fluorouridine in cancer cells through induction of uridine phosphorylase (2009), Mol. Pharmacol., 76, 854-860.
Organisms: Homo sapiens
Natural substrates and products: uridine + phosphate <=> uracil + alpha-D-ribose 1-phosphate
Function: physiological function (the enzyme contributes to the antineoplastic activity of 5'-deoxy-5-fluorouridine. The peroxisome proliferator-activated receptor gamma coactivator-1alpha enhances antiproliferative activity of 5-deoxy-5-fluorouridine in cancer cells through induction of uridine phosphorylase, overview)
Expression: up-regulated (the peroxisome proliferator-activated receptor gamma coactivator-1alpha induces the enzyme in cancer cells via binding of a nuclear receptor, leading to enhanced antiproliferative activity of 5-deoxy-5-fluorouridine, overview. The activation is abolished by XCT790, i.e. 3-[4-(2,4-bis-trifluoromethylbenzyloxy)-3-methoxyphenyl]-2-cyano-N-(5-trifluoromethyl-1,3,4-thiadiazol-2-yl)acrylamide. Molecular mechanisms, overview)
Source tissue: breast cancer cell; Colo-320 cell; colonic cancer cell; HCT-166 cell; MCF-7 cell; SK-BR-3 cell
pH optimum: 7.5 (assay at)
Temperature optimum: 37 °C (assay at)
Names used: UPase

Lashkov, A.A.; Zhukhlistova, N.E.; Gabdoulkhakov, A.H.; Shtil, A.A.; Efremov, R.G.; Betzel, C.; Mikhailov, A.M. The X-ray structure of Salmonella typhimurium uridine nucleoside phosphorylase complexed with 2,2-anhydrouridine, phosphate and potassium ions at 1.86 A resolution (2010), Acta Crystallogr. Sect. D, 66, 51-60.
Organisms: Salmonella enterica subsp. enterica serovar Typhimurium
Protein: udp (P0A1F6)
Crystal structure: complexed with 2,2-anhydrouridine, phosphate and potassium ions at 1.86 A resolution. The monomer is an alpha/beta-class polypeptide with a trilayer alpha/beta/alpha sandwich architecture. The potassium ion is located in the intermonomeric region of each homodimer on the local axis of second order of point group 32. The side chains of Glu49B and Ser73B and the carbonyl O atom of Ile69B in the B subunit, as well as symmetrical residues from the D subunit of the BD homodimer, coordinate K+. The residues in the phosphate binding site are Arg30B, Arg91B, Thr94B and Gly26B from the B subunit, and Arg48D from the D subunit

Lashkov, A.A.; Sotnichenko, S.E.; Prokofiev, I.I.; Gabdulkhakov, A.G.; Agapov, I.I.; Shtil, A.A.; Betzel, C.; Mironov, A.S.; Mikhailov, A.M. X-ray structure of Salmonella typhimurium uridine phosphorylase complexed with 5-fluorouracil and molecular modelling of the complex of 5-fluorouracil with uridine phosphorylase from Vibrio cholerae (2012), Acta Crystallogr. Sect. D, 68, 968-974.
Organisms: Salmonella enterica subsp. enterica serovar Typhimurium, Vibrio cholerae serotype O1
Protein: udp (P0A1F6) [Salmonella enterica subsp. enterica serovar Typhimurium]
Crystal structure: in complex with 5-fluorouridine, to 2.2 A resolution. The quaternary structure is represented by a hexamer comprised of six identical subunits. The packing of subunits in the hexamer can be described by the symmetry point group L33L2. The main structural and functional unit in the ligand-free state is a homodimer.The hexameric structure is formed by three homodimers with hydrophobic and hydrogen-bond interactions [Salmonella enterica subsp. enterica serovar Typhimurium]; in silico model of the complex with 5-fluorouracil. The quaternary structure is represented by a hexamer comprised of six identical subunits. The packing of subunits in the hexamer can be described by the symmetry point group L33L2. The hexameric structure of the complex is stabilized by hydrophobic interactions and hydrogen bonds between the amino-acid residues of adjacent homodimers [Vibrio cholerae serotype O1]

Safonova, T.N.; Mordkovich, N.N.; Polyakov, K.M.; Manuvera, V.A.; Veiko, V.P.; Popov, V.O. Crystallization of uridine phosphorylase from Shewanella oneidensis MR-1 in the laboratory and under microgravity and preliminary X-ray diffraction analysis (2012), Acta Crystallogr. Sect. F, 68, 1387-1389.
Organisms: Shewanella oneidensis, Shewanella oneidensis MR-1 / ATCC 700550
Protein: C7EWM3 [Shewanella oneidensis, Shewanella oneidensis MR-1 / ATCC 700550]
Crystal structure: to a resolution of 1.9 A from crystals of the free form grown on earth, 1.6 A from crystals of the complex with uridine and 0.95 A from crystals of the free form grown under microgravity. All crystals belong to the space group P21 and have similar unit-cell parameters [Shewanella oneidensis]